Organism: Mus musculus
Source: TRRUST v2
Content: regulatory links found by sentence-based text mining and checked by hand

Targets, direction not stated (1):
- Thy1 (thymus cell antigen 1, theta): PMID 20412850

Transcription factor: Tial1 (Tia1 cytotoxic granule-associated RNA binding protein-like 1)
